Pathway figure: TGFB1 pathway activation is reduced following RYGB
Paper: Characterization of the renal cortical transcriptome following Roux-en-Y gastric bypass surgery in experimental diabetic kidney disease. Meera Nair, et al. BMJ Open Diabetes Res Care. 2020;8(1):e001113. PMC7398104, F5
Possible Homo sapiens genes, matched automatically to the figure's text: TGFB1, TNF, IL18, ROCK2, CSF2, FOXM1, ZBTB17, AHR, MYCN, ID4, GREM2

Caption: TGF-β1 pathway activation is reduced following RYGB. (A) The upstream regulator function of Ingenuity pathway analysis software was used to predict master transcriptional regulators underpinning disease-associated shifts in the renal cortical transcriptome in SHAM-operated rats and changes in the disease-associated transcriptome arising secondary to RYGB. Color intensity reflects weighted z-score. (B) Annotation of the KEGG TGF-β signaling pathway with genes, the expression of which is significantly altered by RYGB. Green signifies that expression is reduced by RYGB and red indicates increased expression following RYGB. (C) Validation of expression changes in Grem-2 and Id4 at the mRNA level was undertaken by quantitative RT-PCR. *P<0.05 SHAM versus fa/+ and #p<0.05 RYGB versus SHAM. RT-PCR, reverse transcriptase PCR; RYGB, Roux-en-Y gastric bypass; SHAM, sham surgery (laparotomy); TGF-β, transforming growth factor.
